Organism: Homo sapiens

Complexes listed under this subunit:
- Class II MHC: HLA-DMA, [this subunit] [SIGNOR]

Subunit: HLA-DRB5